# ampDE

Organism: Escherichia coli K-12 MG1655
Source: RegulonDB 14.5
Location: 118733-120135, forward strand
Promoter sequences: the transcription start is the capital letter

Genes in order:
1. ampD (b0110): 1,6-anhydro-N-acetylmuramoyl-L-alanine amidase
2. ampE (b0111): protein AmpE

Transcription units:
- ampD, ampE, from promoter ampD, start -30 from ampD, sequence catgttaaaactccagatagctaacgaatcataaggtagaaacatgctactctgaaccggGtattagcaccacatataagg; repressed by CRP-cyclic-AMP. Unrated evidence, PMID 2607970.
